MNXR201882: reaction in the MetaNetX namespace

Reaction: (E)-caffeoyl-CoA + (2R,3S)-piscidate = cimicifugate D + CoA
Mass and charge balanced.
Compounds:
- (E)-caffeoyl-CoA (MNXM1369521; chebi:87136), C30H38N7O19P3S, charge -4, SMILES CC(C)(COP(=O)([O-])OP(=O)([O-])OC[C@H]1O[C@@H](N2C=NC3=C2N=CN=C3N)[C@H](O)[C@@H]1OP(=O)([O-])[O-])[C@@H](O)C(=O)NCCC(=O)NCCSC(=O)/C=C/C1=CC=C(O)C(O)=C1
- (2R,3S)-piscidate (MNXM1377960; chebi:192789), C11H10O7, charge -2, SMILES O=C([O-])[C@@H](O)[C@](O)(CC1=CC=C(O)C=C1)C(=O)[O-]
- cimicifugate D (MNXM1377962; chebi:192791), C20H16O10, charge -2, SMILES O=C(/C=C/C1=CC(O)=C(O)C=C1)O[C@H](C(=O)[O-])[C@](O)(CC1=CC=C(O)C=C1)C(=O)[O-]
- CoA (MNXM727276; chebi:57287), C21H32N7O16P3S, charge -4, SMILES CC(C)(COP(=O)([O-])OP(=O)([O-])OC[C@H]1O[C@@H](N2C=NC3=C2N=CN=C3N)[C@H](O)[C@@H]1OP(=O)([O-])[O-])[C@@H](O)C(=O)NCCC(=O)NCCS

The same reaction in each source database:
- Rhea 73323: (2R,3S)-piscidate + (E)-caffeoyl-CoA = cimicifugate D + CoA
